Reaction: lactose + N-acetylneuraminate = N-acetyl-alpha-neuraminosyl-(2->3)-beta-D-galactosyl-(1->4)-D-glucose + H2O
Mass and charge balanced.
Compounds:
- lactose (MNXM1104432; chebi:17716), C12H22O11, charge 0, SMILES OC[C@H]1O[C@@H](O[C@H]2[C@H](O)[C@@H](O)C(O)O[C@@H]2CO)[C@H](O)[C@@H](O)[C@H]1O
- N-acetylneuraminate (MNXM1106046; chebi:35418), C11H18NO9, charge -1, SMILES CC(=O)N[C@H]1[C@H]([C@H](O)[C@H](O)CO)OC(O)(C(=O)[O-])C[C@@H]1O
- N-acetyl-alpha-neuraminosyl-(2->3)-beta-D-galactosyl-(1->4)-D-glucose (MNXM1135181; chebi:156068), C23H38NO19, charge -1, SMILES CC(=O)N[C@H]1[C@H]([C@H](O)[C@H](O)CO)O[C@@](O[C@H]2[C@@H](O)[C@@H](CO)O[C@@H](O[C@H]3[C@H](O)[C@@H](O)C(O)O[C@@H]3CO)[C@@H]2O)(C(=O)[O-])C[C@@H]1O
- H2O (WATER; mnx:WATER), H2O, charge 0, SMILES [H]O[H]

The same reaction in each source database:
- MetaCyc: 3'-sialyllactose + H2O => lactose + N-acetylneuraminate
- Rhea: N-acetyl-alpha-neuraminosyl-(2->3)-beta-D-galactosyl-(1->4)-D-glucose + H2O = lactose + N-acetylneuraminate

Names: exo-alpha-sialidase
EC numbers: 3.2.1.18 (exo-alpha-sialidase)
Source identifiers: MetaCyc RXN-22452, Rhea 64640
MetaNetX MNXR194305
